MAPK4: pathway-derived functional interactions
Reactome functional interaction network. Organism: Homo sapiens.

- MAPK4 is acted on by [activation] XPO1.
- MAPK4 is acted on by [catalysis] PAK1, PAK2, PAK3.
- MAPK4 is functionally linked, without direction, to [same complex, shared input] MAPKAPK5.